Candidate Homo sapiens genes, from OCR of the figure and alias matching: F12, C3, F2, F3, VWF, F8, TFPI, F10, PLG, DAP, A2M, CS, C5, CR2, C6, CPB2, C9, FH, C2, F7, F9, PC, C7

Caption: List of genes involved in the complement and coagulation cascades pathway generated by KEGG of the differently expressed genes between C. irritans-infected and non-infected S. marmoratus, 24 h (group B) and 48 h (group C) post-challenge and uninfected fish were sampled as control (group A). a group B vs group A; b group C vs group A. Red indicates significantly increased expression; green indicates significantly decreased expression; and pink indicates unchanged expression. Blue denotes genes that were not identified in the expression profile analysis
Paper: Transcriptomic analysis reveals the key immune-related signalling pathways of Sebastiscus marmoratus in response to infection with the parasitic ciliate Cryptocaryon irritans. Fei Yin, et al. Parasit Vectors. 2017;10:576. PMC5697091, Fig. 9
Pathway figure: List of genes involved in the complement and coagulation cascades pathway generated by KEGG of the differently expressed genes between C
